PIP4P1: pathway-derived functional interactions
Reactome functional interaction network. Organism: Homo sapiens.

PIP4P1 is acted on by [expression control] SREBF1, SREBF2.